Lpar2 (MGI:MGI:1858422)
GO-CAM causal activity model. Organism: Mus musculus.

Annotated activities:
- Lpar2 has PDZ domain binding [physical interaction: PMID 15755723]
- Lpar2 acts causally upstream of or within positive regulation of Rho protein signal transduction [direct assay: PMID 15755723]
- Lpar2 acts causally upstream of or within positive regulation of MAPK cascade [direct assay: PMID 15755723]
- Lpar2 acts causally upstream of or within G protein-coupled receptor signaling pathway [direct assay: PMID 15755723]